P4ha2: innate immunity interactions
Curated in InnateDB. Organism: Mus musculus.

Eed physically associates with P4ha2 (physical association). coimmunoprecipitation, stem cell, embryo, PMID 24457600